# cytolysin-activating lysine-acyltransferase
KEGG ortholog K07389
Symbol: cyaC, hlyC, rtxC
EC: 2.3.1.-

Pathways
Pertussis (map05133)

Modules
Pertussis pathogenicity signature, T1SS (M00575)

Genes in model organisms
Synechocystis sp. PCC 6803: sll0720

Cross-references
COG: COG2994
